MNXR198779: FMNH2-dependent monooxygenase (ethanesulfonate)

Reaction: FMNH2 + H(+) + ethane-1-sulfonate + O2 = FMN + sulfite + acetaldehyde + H2O
Mass and charge balanced.
Compounds:
- FMNH2 (MNXM1107623; chebi:57618), C17H21N4O9P, charge -2, SMILES CC1=C(C)C=C2C(=C1)NC1=C(NC(=O)NC1=O)N2C[C@H](O)[C@H](O)[C@H](O)COP(=O)([O-])[O-]
- H(+) (MNXM1; mnx:PROTON), H, charge 1, SMILES [H+]
- ethane-1-sulfonate (MNXM7343; chebi:61909), C2H5O3S, charge -1, SMILES CCS(=O)(=O)[O-]
- O2 (MNXM735438; chebi:15379), O2, charge 0, SMILES O=O
- FMN (MNXM1364147; chebi:17621), C17H21N4O9P, charge 0, SMILES CC1=C(C)C=C2C(=C1)N=C1C(=O)NC(=O)N=C1N2C[C@H](O)[C@H](O)[C@H](O)COP(=O)(O)O
- sulfite (MNXM726339; chebi:17359), O3S, charge -2, SMILES O=S([O-])[O-]
- acetaldehyde (MNXM75; chebi:15343), C2H4O, charge 0, SMILES CC=O
- H2O (WATER; mnx:WATER), H2O, charge 0, SMILES [H]O[H]

The same reaction in each source database:
- BiGG FDMO3 (FMNH2-dependent monooxygenase (ethanesulfonate)): Acetaldehyde + FMN C17H19N4O9P + H+ + H2O H2O + Sulfite = Ethanesulfonate + Reduced FMN + O2 O2
- ModelSEED rxn08469 (FMNH2-dependent monooxygenase (ethanesulfonate); FDMO3; FMN-dependent monooxygenase (ethanesulfonate); FMN-dependent monooxygenase (hexanesulfonate); ethane sulfonate monooxygenase): O2 + FMNH2 + ethanesulfonate = H2O + FMN + Acetaldehyde + Sulfite
- VMH FDMO3: O2 + Reduced FMN + ethanesulfonate => h + Water + Acetaldehyde + FMN + Sulfite
